Reaction: 1-Alkyl-2-lyso-sn-glycero-3-phosphoethanolamine + 1-Alkyl-2-arachidonyl-sn-glycero-3-phosphocholine = a 1-O-alkyl-sn-glycero-3-phosphocholine + 1-Alkyl-2-arachidonyl-sn-glycero-3-phosphoethanolamine
Not balanced or not checked.
Compounds:
- 1-Alkyl-2-lyso-sn-glycero-3-phosphoethanolamine (MNXM1107288; keggC:C05209), C5H13NO6P*, charge 0, SMILES [*]OCC(O)COP(=O)(O)OCCN
- 1-Alkyl-2-arachidonyl-sn-glycero-3-phosphocholine (MNXM734207; keggC:C05208), C28H50NO7P*, charge 1, SMILES [*]OCC(COP(=O)(O)OCC[N+](C)(C)C)OC(=O)CCC/C=C\C/C=C\C/C=C\C/C=C\CCCCC
- a 1-O-alkyl-sn-glycero-3-phosphocholine (MNXM727572; chebi:30909), C8H19NO6P*, charge 0, SMILES [*]OC[C@@H](O)COP(=O)([O-])OCC[N+](C)(C)C
- 1-Alkyl-2-arachidonyl-sn-glycero-3-phosphoethanolamine (MNXM729320; keggC:C05210), C25H43NO7P*, charge 0, SMILES [*]OCC(COP(=O)(O)OCCN)OC(=O)CCC/C=C\C/C=C\C/C=C\C/C=C\CCCCC

The same reaction in each source database:
- KEGG: 1-Alkyl-2-arachidonyl-sn-glycero-3-phosphocholine + 1-Alkyl-2-lyso-sn-glycero-3-phosphoethanolamine <=> 1-Alkyl-2-arachidonyl-sn-glycero-3-phosphoethanolamine + 1-Organyl-2-lyso-sn-glycero-3-phosphocholine

Names: 1-organyl-2-arachidonyl-sn-glycero-3-phosphocholine:1-organyl-2-lyso-sn-glycero-3-phosphoethanolamine arachidonoyltransferase (CoA-independent); glycerophospholipid arachidonoyl-transferase (CoA-independent)
EC numbers: 2.3.1.147 (glycerophospholipid arachidonoyl-transferase (CoA-independent))
Source identifiers: KEGG R04720
MetaNetX MNXR148935
